Compound: Furanodienone
KEGG compound C16960

[Properties]
- Formula: C15H18O2
- Exact mass: 230.1307
- Mol weight: 230.30

[Cross-references]
- CAS: 24268-41-5
- PubChem: 96023447
- KNApSAcK: C00012352
- NIKKAJI: J16.856D
